Regulon: Lysine regulon
Species: Clostridium butyricum 5521
Database: RegPrecise 3
Biological process: Lysine biosynthesis
Effector: Lysine
Regulator family: RF00168
Regulog: Lysine - Clostridiaceae
Regulator type: RNA regulatory element
Size: 1 genes in 1 operons
Method: comparative genomics reconstruction; positions are relative to the first gene's start codon

Regulated operons:
- lysW. Element: CGAAAGAGGTAGAGG... at -425 (score 117.5). Genes: lysW (CBY_2257): Predicted lysine transporter, NhaC family.
